Ortholog: collagen type XII alpha
KEGG ortholog K08132
Symbol: COL12A

[Pathways]
- Protein digestion and absorption (map04974)

[Diseases]
- Ullrich disease (H01778)
- Ehlers-Danlos syndrome myopathic type (H02247)

[Functional classification]
- KEGG Orthology (KO) > Brite Hierarchies > Protein families: signaling and cellular processes > Proteoglycans
- Proteoglycans > Extracellular matrix (ECM) proteoglycans > Others

[Genes in model organisms]
- Homo sapiens (human): COL12A1
- Mus musculus (house mouse): Col12a1
- Rattus norvegicus (rat): Col12a1
- Danio rerio (zebrafish): col12a1a, col12a1b

[Cross-references]
- GO: 0030020

[References]
- Gordon MK and Hahn RA. Collagens. Cell Tissue Res 339:247-57 (2010) doi:10.1007/s00441-009-0844-4
